ramelteon
Homo sapiens, Comparative Toxicogenomics Database, MeSH C495910

Ramelteon results in decreased expression of mRNA:
- ALDH1A2, EYA1, FGF8, MEOX1, OLIG3, PAX6, UNCX (PMID 31711903)

Ramelteon results in increased expression of mRNA:
- HOXB7, MESP2, WNT5A (PMID 31711903)

Interactions in context:
- ramelteon inhibits the reaction [7,8-Dihydro-7,8-dihydroxybenzo(a)pyrene 9,10-oxide results in decreased expression of CYP11A1 mRNA] (PMID 35940284)
- ramelteon inhibits the reaction [7,8-Dihydro-7,8-dihydroxybenzo(a)pyrene 9,10-oxide results in decreased expression of HSD17B12 mRNA] (PMID 35940284)
- ramelteon inhibits the reaction [7,8-Dihydro-7,8-dihydroxybenzo(a)pyrene 9,10-oxide results in decreased expression of HSD3B1 mRNA] (PMID 35940284)
- ramelteon inhibits the reaction [7,8-Dihydro-7,8-dihydroxybenzo(a)pyrene 9,10-oxide inhibits the reaction [MTNR1B protein binds to TOMM20 protein]] (PMID 35940284)

Effects on cell and tissue processes:
- ramelteon affects cell differentiation, in Embryo, Mammalian, Stem Cells (PMID 31711903)
- ramelteon results in decreased cell population proliferation, in Embryo, Mammalian, Stem Cells (PMID 31711903)
- ramelteon inhibits the reaction [7,8-Dihydro-7,8-dihydroxybenzo(a)pyrene 9,10-oxide results in decreased positive regulation of mitochondrial membrane potential], in Granulosa Cells (PMID 35940284)
